Regulator: TNFRSF1B
Type: protein
Organism: Homo sapiens
Identifier: P20333
Protein name: Tumor necrosis factor receptor superfamily member 1B

Targets:
- TNFRSF1B up-regulates the activity of MAPK14 (indirect). PMID 17151142, PMID 20887952
- TNFRSF1B up-regulates TRAF1 (indirect). PMID 8069916
- TNFRSF1B up-regulates TRAF1 by binding. PMID 8069916
- TNFRSF1B up-regulates the activity of TRAF2 by binding. PMID 8069916